Carbohydrate biosynthesis in Saccharomyces cerevisiae (strain ATCC 204508 / S288c) (Baker's yeast)

Class: Carbohydrate biosynthesis

Member: Alpha,alpha-trehalose-phosphate synthase [UDP-forming] 56 kDa subunit, gene TPS1 (YBR126C), UniProt Q00764, EC 2.4.1.15
  D-glucose 6-phosphate + UDP-alpha-D-glucose = alpha,alpha-trehalose 6-phosphate + UDP + H(+) [RHEA:18889] PMID:2546763
  Regulation: Activated by fructose 6-phosphate. Inorganic phosphate inhibits the synthase activity in the complex, but activates the synthase activity in the free monomeric form.
  Location: Cytoplasm
  Function: Synthase catalytic subunit of the trehalose synthase complex that catalyzes the production of trehalose from glucose-6-phosphate and UDP-alpha-D-glucose in a two step process. Can function independently of the complex.
  Evidence for the pathway: curator inference
Member: Trehalose-phosphatase, gene TPS2 (YDR074W), UniProt P31688, EC 3.1.3.12
  alpha,alpha-trehalose 6-phosphate + H2O = alpha,alpha-trehalose + phosphate [RHEA:23420] PMID:2546763
  Cofactors: Mg(2+)
  Regulation: Inhibited by EDTA.
  Location: Cytoplasm
  Evidence for the pathway: curator inference
